Organism: Bacillus clausii KSM-K16
Source: RegPrecise 3
Regulator type: Transcription factor
Regulation mode: repressor
Size: 3 genes in 3 operons
Method: comparative genomics reconstruction; positions are relative to the first gene's start codon

Regulated operons:
Operon copA
  Site: ATACCCCTATAGGGTAT at -64 (score 5.9)
  copA (ABC3231): Copper-translocating P-type ATPase (EC 3.6.3.4)
Operon ydhK
  Site: ATACCCCACTAGGGTAT at -51 (score 6)
  ydhK (ABC3339): Hypothetical protein
Operon copZ
  Site: ATACCTGACGGGGGTAT at -57 (score 5.1)
  copZ (ABC2443): Copper insertion chaperone and transporter component

Regulon: CsoR regulon
Biological process: Copper resistance
Effector: Copper ion, (Cu+)
Regulator family: CsoR
Regulator locus tag: ABC2444
Regulog: CsoR - Bacillales
